EC 1.14.13.46: (-)-menthol monooxygenase (BRENDA)
Synonyms: l-menthol monooxygenase

Madhava Madyastha, K.; Srivatsan, V. Studies on the metabolism of l-menthol in rats (1988), Drug Metab. Dispos., 16, 765-772.
Organisms: Rattus sp.
Natural substrates and products: (-)-menthol + NADPH + O2 -> p-menthane-3,8-diol + NADP+ + H2O
Cofactors: NADPH (cannot be replaced by NADH)
Specific activity: 0.002 µmol/min/mg (microsomal fraction)
Localisation: microsome
Source tissue: liver